Eicosanoid ligand-binding receptors
Signed pathway graph from Reactome. Organism: Homo sapiens.
Genes (2): FPR2, OXER1

- LXA4 receptor:LXA4 is a complex of FPR2, LXA4
- OXE receptor:5-oxo-ETE is a complex of OXER1, 5-oxo-ETE